Linolenic Acids
Rattus norvegicus, Comparative Toxicogenomics Database, MeSH D008042

Interactions in context:
- Linolenic Acids inhibits the reaction [arachidonyl dopamine results in increased activity of TRPV1 protein] (PMID 17038422)
- Linolenic Acids promotes the reaction [[Docosahexaenoic Acids co-treated with Phorbol 12,13-Dibutyrate] results in increased activity of TRPV1 protein modified form] (PMID 17038422)
